jun (ZFIN:ZDB-GENE-030131-7859)
GO-CAM causal activity model. Organism: Danio rerio.

Annotated activities:
- jun acts causally upstream of or within response to methylmercury [PMID 15984772]
- jun acts causally upstream of or within brain development [PMID 27050765]
- jun acts causally upstream of or within response to cadmium ion [PMID 16799861]
- jun acts causally upstream of or within canonical Wnt signaling pathway [PMID 18347071]
Other statements:
- jun (contributes to DNA-binding transcription factor activity) [PMID 18347071]
- jun (contributes to beta-catenin binding) [PMID 18347071]
- jun (part of transcription regulator complex) [PMID 18347071]